Organism: Homo sapiens
Source: CollecTRI2 (part 3 of 7)
Regulator class: DNA-binding transcription factor
Content: signed links from curated resources and from text mining of abstracts (ExTRI2); counts in brackets are statements of an increase or a decrease

Activated targets, continued:
- CXCR6: ExTRI2 (3 up, 0 down); PMID 25345539, 17178924, 31199046
- UCHL1: ExTRI2 (10 up, 7 down); PMID 23567262, 25976522, 21210816, 22726800, 33745956, 31811410, 35048805, 28726275 and 2 more
- ERBB3: ExTRI2 (2 up, 0 down); PMID 26595522, 32206115
- KRT10: ExTRI2 (3 up, 0 down); PMID 20887552, 23528210
- ANXA2: ExTRI2; PMID 31695759, 22069124
- CREB3: ExTRI2 (3 up, 0 down); PMID 25077563, 17296613
- NPC2: ExTRI2; PMID 30091016
- PDE4B: ExTRI2; PMID 31541100
- VIM: ExTRI2 (22 up, 4 down); PMID 8420985, 27122540, 31100307, 22993319, 31512144, 32000730, 31289505, 28735033 and 20 more
- BCL10: ExTRI2 (6 up, 0 down); PMID 22579587, 16280327, 20235165, 19709433, 10187770, 34375914, 18628489, 23661444 and 1 more
- SLTM: ExTRI2 (5 up, 0 down); PMID 33989707, 21464397, 25306394
- CELF2 (CUGBP Elav-like family member 2): ExTRI2; PMID 25870297
- ISG15: ExTRI2 (2 up, 0 down); PMID 31903170, 28018302, 11279141, 14976045, 25919455, 31534044
- PGF: ExTRI2 (4 up, 0 down); PMID 16164411, 18258238, 26167115, 23872401, 21264946, 32878300
- CASP4: ExTRI2 (6 up, 0 down); PMID 25695505, 28587409
- NGF: ExTRI2 (19 up, 2 down); PMID 16549052, 9453564, 29844123, 25296021, 30260705, 20391021, 26668319, 30721702 and 7 more
- CDH5 (cadherin 5): ExTRI2 (4 up, 3 down); PMID 31396656, 38003272, 32426871, 21629247, 34922602, 29390073
- KAT6B: ExTRI2; PMID 36639835
- CD44: ExTRI2 (23 up, 1 down); PMID 23226410, 25184276, 26918621, 25094049, 18600306, 36982699, 26987843, 10429136 and 19 more
- TRPC5: ExTRI2; PMID 31938299
- SERPINE1: ExTRI2 (45 up, 7 down); PMID 12675842, 28321011, 16879222, 24500480, 22993319, 36358633, 25106729, 28848135 and 42 more
- PLD2: ExTRI2 (4 up, 0 down); PMID 33760140, 20188462, 18084005
- DMP1: ExTRI2 (3 up, 3 down); PMID 17546045, 26902421, 21062982, 35726215
- KLF7: ExTRI2 (3 up, 1 down); PMID 35443706, 37554278
- IL1B: ExTRI2 (632 up, 49 down); PMID 23791757, 35597525, 8021507, 10963848, 23940760, 25907558, 26830368, 33176910 and 711 more
- CCR3: ExTRI2 (3 up, 1 down); PMID 11694538, 16604092
- TXK: ExTRI2 (3 up, 0 down); PMID 33989707, 10574981, 33137650
- NTSR1 (neurotensin receptor 1): ExTRI2; PMID 17947706
- TNF: ExTRI2, NTNU Curated (1145 up, 82 down); PMID 10595582, 33673390, 23791757, 18393939, 11312646, 35405347, 10402163, 16112155 and 1334 more
- SLC22A4 (solute carrier family 22 member 4): ExTRI2; PMID 17142562
- BIRC3: ExTRI2 (127 up, 4 down); PMID 12676792, 28574503, 31972002, 9294162, 16154993, 23956783, 37289679, 16380446 and 170 more
- C2CD4A: ExTRI2; PMID 15527968
- S100A8: ExTRI2 (5 up, 0 down); PMID 28771806, 19670424, 31885098, 33002420, 27786310, 18497950, 35805957, 30041677
- HLA-A: ExTRI2 (3 up, 0 down); PMID 9725221, 18425730, 8265591
- MIR125B1: ExTRI2; PMID 24418602, 20144951
- IRAK2: ExTRI2 (4 up, 2 down); PMID 20937840, 17039268, 31191251, 19723087, 22685674, 33194960
- CD79A: ExTRI2 (2 up, 0 down); PMID 11369700, 21985363, 32616919
- MIR107: ExTRI2; PMID 37300691
- CASP5: ExTRI2; PMID 21191419
- SLC5A5: ExTRI2 (3 up, 2 down); PMID 32049985, 30186235, 29407436, 23819433
- DPP4: ExTRI2 (2 up, 0 down); PMID 28179397, 32956626, 36228975
- GNS (glucosamine (N-acetyl)-6-sulfatase): ExTRI2; PMID 30189394
- BTK: ExTRI2 (7 up, 0 down); PMID 18292289, 19290921, 15501956, 24357726, 26254443, 19606213
- CDKN2B-AS1: ExTRI2; PMID 31691869, 31639408, 33979709, 34658787, 33093650, 36463340
- HSD3B2 (hydroxy-delta-5-steroid dehydrogenase, 3 beta- and steroid delta-isomerase 2): ExTRI2; PMID 31992765
- PLXNB1: ExTRI2; PMID 37901456
- BIRC2: ExTRI2 (53 up, 1 down); PMID 16082387, 27401290, 15572357, 17626072, 19623659, 19735878, 21715489, 27449564 and 89 more
- NCF2: ExTRI2 (2 up, 0 down); PMID 18523147, 17537988, 26116564
- CD248: ExTRI2; PMID 31746054
- CLPP: ExTRI2; PMID 33428903
- B3GNT5: ExTRI2; PMID 26144047
- STAT2: ExTRI2 (2 up, 0 down); PMID 18981150
- BRD2: ExTRI2; PMID 30300821
- OSCAR: ExTRI2; PMID 23817038
- LAMC1: ExTRI2; PMID 34218518
- MIR150: ExTRI2 (2 up, 0 down); PMID 32360624, 26935950
- STIM1: ExTRI2 (14 up, 1 down); PMID 25016017, 22110130, 29807219, 23846758, 22682960, 30453283, 28624623, 33713955 and 3 more
- MAPK15: ExTRI2; PMID 36425765
- PAX8: ExTRI2 (2 up, 0 down); PMID 29407436, 30186235
- STK31: ExTRI2; PMID 25190507
- FSCN1: ExTRI2 (28 up, 0 down); PMID 24527098, 26362504, 21937440, 25213863, 35158803, 21300980, 3112660, 31239273 and 5 more
- TGFB1I1: ExTRI2; PMID 31797546
- PDLIM7: ExTRI2 (6 up, 2 down); PMID 19279104, 25396119, 19019967, 31265948, 9160892
- TYMP (thymidine phosphorylase): ExTRI2 (4 up, 0 down); PMID 20214978, 14573775
- CD59 (CD59 molecule (CD59 blood group)): ExTRI2 (5 up, 0 down); PMID 24338025, 34956875, 26204229
- MIR29A: ExTRI2 (2 up, 1 down); PMID 20564213, 37989415, 20144951
- NEU1 (neuraminidase 1): ExTRI2; PMID 32686743
- SRC: ExTRI2 (4 up, 0 down); PMID 28502904, 19926394, 32397672, 23220195, 30713566, 20129247
- NRF1: ExTRI2 (4 up, 0 down); PMID 20587593, 36738378, 29801148, 38023353
- SDC1: ExTRI2 (2 up, 1 down); PMID 16132527, 35033585, 35964630, 22064654, 37614234
- RETNLB: ExTRI2; PMID 33828480
- EIF3J: ExTRI2 (2 up, 0 down); PMID 37515335
- SIRPA: ExTRI2 (2 up, 0 down); PMID 23515050, 30843336
- PRKAB1: ExTRI2; PMID 20077420
- RPS6KA4: ExTRI2 (2 up, 0 down); PMID 23599020
- TRPA1: ExTRI2 (3 up, 0 down); PMID 36847817, 28240277, 33805042
- PDCD5: NTNU Curated; PMID 24343129
- RNASE7: ExTRI2; PMID 21048787
- CAV1: ExTRI2 (12 up, 2 down); PMID 37048092, 19308997, 18077459, 12213581, 36935311, 30707892, 27289030, 36327673 and 4 more
- MUC5B: ExTRI2 (17 up, 1 down); PMID 20935193, 24885580, 32724493, 30857636, 26057585, 18091336, 36615255, 26010124 and 2 more
- FTMT: ExTRI2 (2 up, 0 down); PMID 7797515, 25624418, 32455741
- NRCAM: ExTRI2; PMID 10828070
- IGF1R: ExTRI2 (5 up, 1 down); PMID 18178561, 23416929, 26567220, 29518496, 26837769, 25674239, 32284739, 25520502 and 1 more
- IFIT1 (interferon induced protein with tetratricopeptide repeats 1): ExTRI2 (2 up, 0 down); PMID 25889446, 15767394
- SFRP2: ExTRI2; PMID 26751775, 27110300
- MGMT: ExTRI2 (20 up, 6 down); PMID 25460932, 26346978, 17875738, 29705182, 26648123, 29480969, 22675172, 30899372 and 15 more
- TBC1D4: ExTRI2 (2 up, 0 down); PMID 31375681, 21987722
- DNMT3B: ExTRI2 (4 up, 0 down); PMID 27223069
- PEA15: ExTRI2; PMID 11279141
- SAMHD1: ExTRI2 (3 up, 0 down); PMID 37213666
- FOS: ExTRI2 (36 up, 0 down); PMID 15314185, 15155743, 24386331, 34452995, 23553791, 34089814, 34566650, 35453507 and 40 more
- HAS2: ExTRI2 (8 up, 0 down); PMID 31932306, 33841016, 35580697, 32416730, 31273816, 11318944, 17307735, 25183006 and 2 more
- ILKAP: ExTRI2 (2 up, 0 down); PMID 29808718
- UPK1A: ExTRI2; PMID 35264742
- SAA1: ExTRI2 (8 up, 0 down); PMID 28458624, 28941781, 11278660, 18175929, 31060494, 23391827, 2157987, 30728901 and 1 more
- GBP1: ExTRI2 (2 up, 0 down); PMID 14741045, 28592529
- IFIT2: ExTRI2; PMID 25889446
- MMP21 (matrix metallopeptidase 21): ExTRI2; PMID 37923722
- EBI3 (Epstein-Barr virus induced 3): ExTRI2 (9 up, 0 down); PMID 15728491, 17947455, 37310504, 15793300, 35223841, 16639698, 34069352
- AHRR: ExTRI2; PMID 11423533, 34884515
- ARNT: ExTRI2; PMID 29926531
- OXTR (oxytocin receptor): ExTRI2 (8 up, 0 down); PMID 28049625, 16569740, 16888077, 24890751, 19282364
- SLC2A6 (solute carrier family 2 member 6): ExTRI2; PMID 32512041
- CCL21: ExTRI2, TRRUST, DoRothEA_A (4 up, 0 down); PMID 20953353, 19502791, 33158173, 14617751, 22593548
- PTAFR: ExTRI2 (8 up, 0 down); PMID 24612488, 9297561, 7802642, 11502209, 10403752, 36682417, 15576632, 11171098 and 1 more
- ACSL1: ExTRI2 (3 up, 0 down); PMID 36054206, 28359761
- EPHA1: ExTRI2 (2 up, 0 down); PMID 37700193, 33199830
- CD163: ExTRI2 (5 up, 0 down); PMID 34146541, 22807450, 33233484, 36857852, 35053345, 26970370
- PDPK1: ExTRI2; PMID 28109078
- LRWD1: ExTRI2; PMID 23275029, 33913480
- WNT5B (Wnt family member 5B): ExTRI2; PMID 17213286
- TNFRSF12A: ExTRI2 (7 up, 0 down); PMID 17018610, 24337061, 27821799, 36690641, 33269537, 36626628
- DGAT2: ExTRI2; PMID 36096355
- SIPA1L1: ExTRI2; PMID 24133254
- MIR96: ExTRI2; PMID 34743948
- SLC16A1: ExTRI2 (6 up, 0 down); PMID 27880818, 17786924, 24853433, 22184616, 30189359, 21300765
- KCNJ8: ExTRI2; PMID 19959479
- ATM: ExTRI2 (4 up, 1 down); PMID 19502793, 22096476, 25661319, 29678153, 21908405
- VENTX: ExTRI2; PMID 36388981
- S100A7A: ExTRI2; PMID 36982421
- APOBEC3A (apolipoprotein B mRNA editing enzyme catalytic subunit 3A): ExTRI2; PMID 34389714
- TNIP3: ExTRI2 (4 up, 0 down); PMID 18081698, 19464428, 25302363
- PDLIM1 (PDZ and LIM domain 1): ExTRI2; PMID 33658823
- PI3 (peptidase inhibitor 3): ExTRI2 (3 up, 0 down); PMID 11472979, 33762327
- F11R: ExTRI2 (4 up, 3 down); PMID 31004933, 36214988, 21703019, 20932985, 25959385
- GRIA1: ExTRI2 (2 up, 0 down); PMID 12460558
- DNAJA1: ExTRI2; PMID 37977037
- NEK7: ExTRI2; PMID 31787755
- LTB: ExTRI2 (5 up, 0 down); PMID 22742857, 15034048, 19003818, 8786306, 22354988, 15910501, 15035852, 22921830
- IFNG-AS1: ExTRI2; PMID 25225667
- HLA-DRA: ExTRI2 (2 up, 0 down); PMID 16619292
- TGFA: ExTRI2 (12 up, 1 down); PMID 29441940, 28166193, 16581947, 26797516, 36343453
- GBP2: ExTRI2; PMID 12221085
- CDH11: ExTRI2 (2 up, 0 down); PMID 30987656, 21798287
- PLCD1: ExTRI2 (2 up, 0 down); PMID 14550290
- FGF8: ExTRI2; PMID 16683270
- IL13: ExTRI2 (21 up, 2 down); PMID 12208876, 12676792, 12743571, 23564227, 18931077, 17389581, 29489062, 15191916 and 18 more
- TPO (thyroid peroxidase): ExTRI2 (3 up, 0 down); PMID 23064013, 30186235, 29407436
- CXCL3: ExTRI2 (110 up, 4 down); PMID 33609307, 11259370, 15132979, 14597166, 22144489, 18199646, 29643149, 24580964 and 92 more
- WNT10B: ExTRI2 (3 up, 0 down); PMID 22451941, 19619491, 17213286, 27144394, 17334647
- DNM2: ExTRI2 (3 up, 0 down); PMID 25582828, 29744878
- PLEK (pleckstrin): ExTRI2 (2 up, 1 down); PMID 15047827, 12729920, 11319715
- TMEM63C: ExTRI2 (2 up, 0 down); PMID 32750436
- MIR31HG: ExTRI2 (3 up, 0 down); PMID 30180891, 27334046, 31639408
- MMP2: ExTRI2 (181 up, 24 down); PMID 25128652, 24302614, 36329090, 36712528, 25633045, 28323005, 28442889, 33566449 and 188 more
- RIPK1: ExTRI2 (6 up, 0 down); PMID 26453509, 32605153, 35772362, 32961826, 27110557, 34071938, 28628031, 11551959 and 2 more
- CLSPN: ExTRI2; PMID 20657549, 35334531
- ATG12: ExTRI2; PMID 34439521
- COPS5: ExTRI2; PMID 27960080
- TLL1 (tolloid like 1): ExTRI2; PMID 20658214
- NCAM1: ExTRI2 (2 up, 0 down); PMID 19091137, 12694399
- CCL16: ExTRI2 (2 up, 0 down); PMID 28598999, 32319559
- RARA: ExTRI2; PMID 25886043
- AQP9: ExTRI2 (2 up, 0 down); PMID 26119880
- RB1: ExTRI2 (2 up, 0 down); PMID 20111699, 27553713
- TFEC: ExTRI2; PMID 15908341
- CTSS: ExTRI2 (3 up, 0 down); PMID 36982499, 34208434
- KCNJ11: ExTRI2 (2 up, 0 down); PMID 29108994
- DRD2: ExTRI2 (2 up, 0 down); PMID 17317773, 11818506, 17869311, 22232965, 18354387, 17960767, 30114693
- PMAIP1: ExTRI2 (8 up, 2 down); PMID 20195489, 22128299, 22090144, 20160496, 24857986, 16705740, 15044535, 27035859 and 1 more
- ARHGDIB: ExTRI2 (3 up, 0 down); PMID 30604907
- S100A4: ExTRI2 (4 up, 0 down); PMID 21629247, 26079064, 35805957, 23383075, 9030539
- SERPINB1: ExTRI2 (3 up, 0 down); PMID 10861849
- ENG: ExTRI2; PMID 30753095, 9845534
- PTK2B: ExTRI2; PMID 21343351
- MIR148A: ExTRI2 (2 up, 0 down); PMID 25971746
- LGALS7: ExTRI2 (2 up, 0 down); PMID 23967302
- MIR100: ExTRI2; PMID 33915898
- NFKBIE (NFKB inhibitor epsilon): ExTRI2 (3 up, 0 down); PMID 15722553, 16735576, 24798100, 9405619
- FLT3LG: ExTRI2; PMID 24764515
- ANXA4: ExTRI2; PMID 33761465, 12960510
- C5AR1: ExTRI2 (2 up, 0 down); PMID 33197304, 37323177
- MMP15: ExTRI2; PMID 27046058
- ATG14: ExTRI2; PMID 34439521
- HS3ST3B1: ExTRI2; PMID 26575945
- DEFB4B: ExTRI2 (4 up, 0 down); PMID 15494486, 16301652, 10603376, 15272231
- AQP4: ExTRI2 (9 up, 0 down); PMID 26546505, 32182968, 35260880, 35982135, 26119880, 21204635, 35088218
- OPTN (optineurin): ExTRI2 (7 up, 0 down); PMID 19340308, 23811275, 18485006
- MYH7: ExTRI2 (2 up, 0 down); PMID 24855642
- JAG1: ExTRI2 (17 up, 0 down); PMID 10329626, 19393188, 23934482, 34162749, 35589941, 19816565, 18337563, 34187905 and 6 more
- NOX4: ExTRI2 (22 up, 1 down); PMID 26297216, 24946933, 22572850, 20457132, 33757467, 20622120, 25557278, 23306835 and 13 more
- IER3IP1: ExTRI2; PMID 19885854
- PIR: ExTRI2; PMID 21801495
- S100A7: ExTRI2; PMID 31775025, 23618129, 25622979
- CCL15: ExTRI2 (3 up, 0 down); PMID 16364464, 15179048
- NAPSB: ExTRI2; PMID 15163399
- DIO2: ExTRI2 (2 up, 0 down); PMID 16728495
- CTNNB1: ExTRI2 (14 up, 9 down); PMID 25175023, 24712725, 21610149, 26996564, 20199390, 31487049, 28731277, 26060255 and 14 more
- USP16: ExTRI2 (2 up, 0 down); PMID 31888715
- SLC9A3: ExTRI2; PMID 23034941
- SELPLG: ExTRI2 (2 up, 0 down); PMID 20014279, 36210579
- CD40LG: ExTRI2, TFactS (19 up, 0 down); PMID 11529914, 12738634, 17567982, 16099873, 23999542, 19258594, 10510350, 10949181 and 9 more
- FCRL5: ExTRI2 (2 up, 0 down); PMID 27065451
- CDX1: ExTRI2 (2 up, 0 down); PMID 22749770, 15894614
- IL9 (interleukin 9): ExTRI2 (20 up, 1 down); PMID 22427656, 11254693, 11058167, 9497375, 28450306, 37196909, 10675275, 9464836 and 10 more
- IRAK4 (interleukin 1 receptor associated kinase 4): ExTRI2; PMID 21644032, 35634951
- VEGFA: ExTRI2 (331 up, 26 down); PMID 20073580, 15314185, 19317804, 16684540, 22872788, 14742681, 35982137, 24760075 and 361 more
- IRF1: ExTRI2 (28 up, 1 down); PMID 11739238, 15659797, 27923823, 34248923, 32087218, 12077266, 8065917, 12204966 and 31 more
- ITGB4: ExTRI2 (2 up, 0 down); PMID 36329801, 30069025
- TNFAIP3: ExTRI2 (66 up, 34 down); PMID 28574503, 28842689, 29796309, 15334063, 12813034, 35378311, 27766462, 26940588 and 114 more
- NFIA: ExTRI2; PMID 27994064
- CR2: ExTRI2, Pavlidis2021; PMID 17513763, 17140663
- JUND: ExTRI2 (2 up, 0 down); PMID 11526502, 15226448
- HDC: ExTRI2 (2 up, 0 down); PMID 19103154
- ATF3: ExTRI2 (2 up, 1 down); PMID 29476964, 15199129, 23896517, 33299340
- HSPA9: ExTRI2 (2 up, 0 down); PMID 20375080, 22706169
- MSTN: ExTRI2 (12 up, 3 down); PMID 24145431, 28928419, 21282204, 19218333, 24454989, 17261282, 34212132, 28556540 and 5 more
- MIR221 (microRNA 221): ExTRI2 (7 up, 0 down); PMID 25433287, 22396537, 34382727, 28936555, 25817558, 24931456
- PDGFRB: NTNU Curated; PMID 19763735
- CXCL6: ExTRI2 (5 up, 0 down); PMID 30634975, 32416730, 16721367, 34049975, 22157716, 36624683, 20816834
- PTGFR: ExTRI2 (3 up, 0 down); PMID 16855208
- AKT1: ExTRI2 (38 up, 6 down); PMID 33028811, 17537803, 27415427, 33648290, 23205493, 34007158, 26453509, 36845732 and 50 more
- PSME3: ExTRI2; PMID 26776519
- DCN: ExTRI2 (5 up, 0 down); PMID 22414830, 12221085, 9089489
- GLI2: ExTRI2; PMID 30001532
- CAPN6 (calpain 6): ExTRI2; PMID 37243758
- LTBP2: ExTRI2; PMID 37382472
- ABCC2: ExTRI2 (8 up, 4 down); PMID 24948812, 26292095, 23381786, 25890497, 33461143, 31976833, 29643332, 28216505 and 2 more
- ERVW-1: ExTRI2 (2 up, 0 down); PMID 17258784, 23028727
- OPA1: ExTRI2 (2 up, 0 down); PMID 23453807, 32315597
- BIRC6: ExTRI2; PMID 23103562
- CCDC50: ExTRI2; PMID 33536903
- COL5A3: ExTRI2; PMID 34687046
- GLB1: ExTRI2; PMID 15322231
- TRIM38: ExTRI2; PMID 22323536
- PAX6: ExTRI2; PMID 26243725
- PLAUR: ExTRI2 (50 up, 2 down); PMID 27377703, 12244126, 29945448, 19818349, 22261521, 21081472, 19436306, 27654969 and 23 more
- ACTN4: ExTRI2 (2 up, 0 down); PMID 29706658, 30879239, 35756932
- PLPP3: ExTRI2 (2 up, 1 down); PMID 31362988, 35383201
- CEBPD: ExTRI2 (4 up, 0 down); PMID 17965828, 19800021, 12736252
- MMP12: ExTRI2 (12 up, 0 down); PMID 22799384, 25592709, 21440540, 20051654, 24627968, 27377745, 21960547, 23456298 and 4 more
- EGR2: ExTRI2 (5 up, 0 down); PMID 25553923, 26635523, 23485457, 33011290
- EPHB2: ExTRI2 (2 up, 0 down); PMID 24277482, 26492598, 24503541
- ALOX5AP: ExTRI2 (6 up, 0 down); PMID 15625306, 20194722, 18945963
- CCR8: ExTRI2 (2 up, 0 down); PMID 37935468, 33589525
- IRF5: ExTRI2; PMID 25227280
- MIR130A (microRNA 130a): ExTRI2 (7 up, 1 down); PMID 27040383, 25595716, 24885472, 28800130, 20144951
- ROR1: ExTRI2 (3 up, 0 down); PMID 29292499, 28790171, 31992855
- TXNRD2: ExTRI2; PMID 33658823
- HSPA4: ExTRI2 (5 up, 4 down); PMID 28450725, 36264363, 15996687, 16998809, 15922746, 14502236, 27460076, 32308041
- IL2: ExTRI2 (104 up, 7 down); PMID 12668645, 9680181, 28898075, 7641692, 1604322, 11035116, 7957556, 23079711 and 148 more
- FUT1: ExTRI2; PMID 21365246
- MERTK (MER proto-oncogene, tyrosine kinase): ExTRI2 (2 up, 0 down); PMID 31758542, 29530050
- IGKV4-1: ExTRI2 (2 up, 0 down); PMID 10867646, 22042369
- CD70: ExTRI2; PMID 37024479
- STAB2: ExTRI2 (2 up, 0 down); PMID 23530033, 28486620
- IL32: ExTRI2, CytReg (22 up, 0 down); PMID 20889550, 21152864, 21481941, 19386602, 25810549, 18239058, 26151454, 17590175 and 8 more
- ANG: ExTRI2 (5 up, 0 down); PMID 22396537, 35955934, 18310225, 23843609, 31308149
- SMAD7: ExTRI2 (14 up, 9 down); PMID 34560609, 18163503, 19266485, 22641218, 10839991, 26975619, 15033458, 10995749 and 9 more
- HMGCS2 (3-hydroxy-3-methylglutaryl-CoA synthase 2): ExTRI2; PMID 28528772
- CARD11: ExTRI2; PMID 26546572, 29891112, 22397314, 28115366, 30071522, 36446869
- CFLAR: ExTRI2 (74 up, 11 down); PMID 28485511, 11359904, 21219576, 25577511, 34693625, 16525497, 11463813, 17988665 and 101 more
- SOX4: ExTRI2; PMID 30158589
- HSPB8: ExTRI2 (2 up, 0 down); PMID 18418217, 27075172, 22302993
- RET: ExTRI2; PMID 27432185
- GFPT2: ExTRI2 (2 up, 0 down); PMID 30885209
- ITGAL: ExTRI2; PMID 11781564, 34191232
- PTPN2: ExTRI2; PMID 21115548
- CDC25B: ExTRI2; PMID 17452529
- MARCKSL1: ExTRI2; PMID 11483670
- IGKV1-27: ExTRI2 (33 up, 8 down); PMID 20478269, 21531730, 17962196, 23041311, 14993282, 11677236, 29099284, 16474161 and 36 more
- CTSK: ExTRI2 (12 up, 2 down); PMID 15381721, 35082271, 26760306, 31937805, 21960547, 38014468, 29908722, 16267019 and 2 more
- HDGF: ExTRI2; PMID 21468425
- BTG2: ExTRI2 (5 up, 1 down); PMID 23876794, 31489800, 15378000, 29191014, 28251885, 24981574, 34217312, 34557203
- DYRK1A (dual specificity tyrosine phosphorylation regulated kinase 1A): ExTRI2; PMID 35917097
- PCSK9: ExTRI2 (2 up, 1 down); PMID 31593224, 33760160, 26092101, 25490141, 35930089
- NLRP1: ExTRI2 (9 up, 0 down); PMID 32922182, 37043073, 28092085, 30286036, 30560913
- MIR99B: ExTRI2 (2 up, 0 down); PMID 33109608
- RAP1B: ExTRI2; PMID 31877303
- TAC4: ExTRI2; PMID 19081134
- PCNA: ExTRI2 (5 up, 1 down); PMID 24133577, 26310932, 30074282, 19724678, 23559092, 26987391, 24522113, 26667450 and 3 more
- CLDN3: ExTRI2; PMID 33439776
- TLR10: ExTRI2 (4 up, 0 down); PMID 21152300, 29428931, 35613551
- PRDM2: ExTRI2; PMID 20557878
- C3: ExTRI2 (3 up, 0 down); PMID 30246940, 32238563, 30525075, 37249005, 25533482
- APOBEC3B: ExTRI2 (13 up, 0 down); PMID 34704004, 27577680, 26420215, 33323971, 30631898, 36766673
- ADORA3: ExTRI2 (5 up, 0 down); PMID 17216675, 19426966, 19639290, 18636149
- MUC5AC: ExTRI2 (92 up, 4 down); PMID 19841186, 24487386, 29644902, 28024734, 19852193, 29604272, 34421304, 21229383 and 58 more
- IFI27: ExTRI2 (4 up, 3 down); PMID 36232317, 22856547, 36283853, 17565690
- WNT3A: ExTRI2; PMID 29065410
- GGT1: ExTRI2; PMID 18996094
- CMPK1: ExTRI2; PMID 23161002
- TNFRSF14 (TNF receptor superfamily member 14): ExTRI2 (2 up, 1 down); PMID 30696620, 22948392, 18778787
- DEFB103B: ExTRI2 (8 up, 0 down); PMID 36985716, 23300722, 19523197, 37525428, 26417692, 17617590, 21071608, 21048787 and 1 more
- LGALS3BP: ExTRI2 (3 up, 0 down); PMID 19017490, 22447108, 33257747
- NPHS1: ExTRI2 (4 up, 2 down); PMID 21980157, 31638199, 29115406, 25411248, 28228401, 26160339
- VEGFC (vascular endothelial growth factor C): ExTRI2 (36 up, 2 down); PMID 12471041, 27713159, 28188790, 14966375, 29844685, 23784694, 28804546, 26001393 and 24 more
- SLC17A5: ExTRI2; PMID 33542926
- DCTN6: ExTRI2 (6 up, 3 down); PMID 30393128, 27452523, 19447221, 23840429, 22843228, 7209112, 24691500, 21790895 and 2 more
- SLC7A5: ExTRI2 (7 up, 0 down); PMID 32867828, 17023546, 24038088, 36209111
- AGGF1: ExTRI2 (4 up, 0 down); PMID 29641288
- CDC42 (cell division cycle 42): ExTRI2; PMID 36250981
- COL7A1: ExTRI2; PMID 10086338
- CD226: ExTRI2; PMID 29202043
- SOX2: ExTRI2 (5 up, 0 down); PMID 32739873, 36184801, 34755264, 33576874, 28339079, 30606669
- DRD1: ExTRI2 (3 up, 0 down); PMID 36410273
- ITGB1: ExTRI2 (17 up, 1 down); PMID 30399378, 12517943, 25672477, 25289898, 17038637, 19903458, 24584670, 23883667 and 6 more
- MMP28: ExTRI2 (2 up, 0 down); PMID 31413946, 10903220
- BAG4: ExTRI2; PMID 11225847, 19843862
- FLT3: ExTRI2; PMID 22566605
- DLL4: ExTRI2 (3 up, 0 down); PMID 31165736, 26766040, 26712946
- S100A16: ExTRI2; PMID 33921267
- FTO: ExTRI2; PMID 31239444
- HDAC7: ExTRI2; PMID 35756932
- GPHB5: ExTRI2 (3 up, 0 down); PMID 19095738
- ITGAM: ExTRI2 (5 up, 0 down); PMID 8566054, 34884889, 15563689, 23646923, 9024987, 23152895, 9566710, 25481858 and 1 more
- TCF12: ExTRI2 (2 up, 0 down); PMID 23386606
- CHUK: ExTRI2 (7 up, 7 down); PMID 22290291, 24215713, 19728335, 32687454, 37847185, 37605307, 30119182, 20501937 and 9 more
- CFD: ExTRI2; PMID 26687459
- GDF10: ExTRI2; PMID 31381959
- CCL4: ExTRI2 (31 up, 1 down); PMID 27737814, 36881904, 12458047, 30964608, 29669317, 18199646, 25264740, 12068083 and 22 more
- SELE: ExTRI2 (192 up, 8 down); PMID 18613029, 9006914, 7692236, 25939768, 21659524, 7540991, 18199969, 25407919 and 187 more
- SH2D5: ExTRI2; PMID 30659097
- HDAC2 (histone deacetylase 2): ExTRI2 (5 up, 0 down); PMID 29254296, 28783139, 37082996, 37026209
- REXO2: ExTRI2; PMID 19502793, 34632498
- IFNG: ExTRI2, GEREDB (85 up, 5 down); PMID 12424703, 31676069, 17408892, 10227974, 34884902, 20643337, 30942429, 9374532 and 102 more
- SNAI1: ExTRI2 (83 up, 2 down); PMID 34352281, 22057485, 27912767, 15286702, 17563753, 24115825, 35116330, 17665043 and 71 more
- IGF2BP3: ExTRI2; PMID 28465487
- CACNA1H: ExTRI2; PMID 25573237
- SOD2: ExTRI2 (139 up, 3 down); PMID 10646495, 12161520, 17936246, 18931039, 14531733, 26028649, 16157693, 16153448 and 120 more
- MECOM: ExTRI2; PMID 22581859
- NLRP12: ExTRI2; PMID 34956178
- CCL8: ExTRI2 (5 up, 1 down); PMID 36136589, 31229524, 31263103, 33741452, 17386409, 21778270
- IRF4: ExTRI2 (7 up, 1 down); PMID 25833963, 19064727, 26781452, 19377508, 24704296, 32579940, 16272311, 19581408 and 8 more
- CADM1: ExTRI2 (4 up, 0 down); PMID 30837480, 24722448
- KYNU: ExTRI2; PMID 27376248
- JUN (Jun proto-oncogene, AP-1 transcription factor subunit): ExTRI2 (8 up, 1 down); PMID 17310108, 32670264, 24100343, 18307978, 22041583, 10395285, 9637410, 12671299 and 3 more
- ADH5: ExTRI2 (2 up, 0 down); PMID 24654711
- NAT10: ExTRI2; PMID 36939377
- SERPINA1: ExTRI2 (2 up, 0 down); PMID 7493948
- CYP19A1: ExTRI2 (10 up, 5 down); PMID 33776924, 23485457, 15459115, 23880231, 17049843, 31992765, 21372033, 34971586 and 1 more
- MIR99A: ExTRI2 (2 up, 0 down); PMID 27403035
- MDM2: ExTRI2 (6 up, 0 down); PMID 20921405, 34425169, 33425912, 19144715, 19339267, 22614712
- ACTA2: ExTRI2 (4 up, 2 down); PMID 26722396, 31797546, 17640975, 26845355, 32070876, 26940740, 34379869
- TAB3: ExTRI2 (6 up, 0 down); PMID 31938423, 36138344, 29156532, 24565101, 26747895, 33747285, 37203408, 25580008
- OSM: ExTRI2 (3 up, 1 down); PMID 36829975, 35011361, 36903664, 35723323
- VASP: ExTRI2 (4 up, 0 down); PMID 32860808, 19690214, 22718247
- HSD11B1 (hydroxysteroid 11-beta dehydrogenase 1): ExTRI2 (9 up, 0 down); PMID 23512810, 24086653, 22294469, 24413279

Regulator: NFKB2 (nuclear factor kappa B subunit 2)
